Pathway figure: Trypsinogen activation and cell death in pancreatic acinar cells
Paper: Genetics and pathophysiology of pancreatitis. Julia Mayerle, et al. Gastroenterology. ;156(7):1951-1968.e1. PMC6903413, F3

Caption: Trypsinogen activation and cell death in pancreatic acinar cells. Intracellular trypsinogen activation is an early event at the onset of acute experimental pancreatitis. Supramaximal secretagogue-receptor stimulation or activation of bile salt receptors leads to an un-physiological peak-plateau calcium signal. This results in disrupted exocytosis of zymogen granules, secretory blockage, zymogen retention and formation of endocytic vacuoles, which contain trypsin and trypsinogen, taken up from the extracellular space. Those vacuoles co-localize and fuse with lysosomes containing cathepsin B, which in turn transforms trypsinogen into active trypsin. Due to increasing instability endocytic vacuoles often rupture, releasing trypsin and cathepsin B into the cytosol. Active trypsin is thought to induce mainly apoptosis, a silent form of cell death, which suppresses inflammation. In contrast, if the pathological calcium release cannot be contained, rapid energy depletion occurs and cells undergo necrosis during which the plasma membrane becomes leaky and cellular components e.g. DNA or mitochondria reach the extracellular space. Those will be recognized by leukocytes, which will be activated via the inflammasome signaling pathway. IL1β- and TNFα-release as well as pyroptosis occur. If TNFα reaches the basolateral membrane of previously unaffected or slightly damaged acinar cells it can induce another form of programmed cell death, called necroptosis.
